One subsystem of iCHOv1_DG44, a genome-scale metabolic model of Cricetulus griseus: 5 reactions.
The model file names no subsystems; reactions are grouped by the subsystem or pathway that their identifiers have in BiGG, VMH, KEGG or MetaCyc, so a group may be only a fragment of its pathway.

reaction | equation | compartment | EC | gene rule | PMID
Hypotaurine Oxidase, Extracellular | 2 Hypotaurine; 2-Aminoethanesulfinic acid + O2 -> 2 Taurine | extracellular space | - | - | -
NADPH:CoA-glutathione oxidoreductase EC:1.8.1.9 | 2 L-Cysteine + NADP+ <-> L Cystine + H+ + NADPH | cytosol | 1.8.1.10 | - | -
Sulfite:oxygen oxidoreductase Sulfur metabolism EC:1.8.3.1 | H2O + O2 + Sulfite -> Hydrogen peroxide + Sulfate | mitochondria | 1.8.3.1 | - | -
Putrescine:oxygen oxidoreductase (deaminating) Urea cycle and metabolism of amino groups EC:1.4.3.6 | H2O + O2 + Putrescine -> 4-Aminobutanal + Hydrogen peroxide + Ammonium | extracellular space | 1.4.3.10, 1.4.3.6, 1.4.3.22 | - | -
Formation of sulfocysteine | L-Cysteine + H+ + Sulfite <-> S-Sulfo-L-cysteine | cytosol | - | - | -

Subsystem: Methionine and cysteine metabolism